A glycan

Properties
  Mass: 1114
  Composition: (GlcNAc)3 (Man)3

Name of this glycan: (GlcNAc)3 (Man)3
KEGG glycan G00636

Cross-references
  CCSD
  :
  1168
  1169
  1170
  2716
  2719
  3798
  8512
  8799
  9198
  9640
  10833
  12060
  12766
  12778
  16147
  17637
  38551
  GlyTouCan:
  G18980FQ
  JCGGDB:
  JCGG-STR008195
